Type: protein
Organism: Homo sapiens

Targets:
1. [this protein] up-regulates the activity of ZDHHC9 by binding. PMID 16000296
2. [this protein] up-regulates the activity of HRAS by palmitoylation. PMID 16000296
3. [this protein] up-regulates the activity of NRAS by palmitoylation. PMID 16000296

Regulator: GOLGA7
Identifier: Q7Z5G4
Protein name: Golgin subfamily A member 7